Reaction: 1,2-Diacyl-sn-glycerol(20:5(5Z,8Z,11Z,14Z,17Z)/20:5(5Z,8Z,11Z,14Z,17Z)) (MNXM1091561) + (4Z,7Z,10Z,13Z,16Z,19Z)-docosahexaenoyl-CoA (MNXM1104405) = Triacylglycerol (20:5(5Z,8Z,11Z,14Z,17Z)/20:5(5Z,8Z,11Z,14Z,17Z)/22:6(4Z,7Z,10Z,13Z,16Z,19Z)) (MNXM1094233) + CoA (MNXM727276)
Not balanced or not checked.

The same reaction in each source database:
- BiGG: Coenzyme A + Triacylglycerol (20:5(5Z,8Z,11Z,14Z,17Z)/20:5(5Z,8Z,11Z,14Z,17Z)/22:6(4Z,7Z,10Z,13Z,16Z,19Z)) = Cervonyl coenzyme A + 1,2-Diacyl-sn-glycerol(20:5(5Z,8Z,11Z,14Z,17Z)/20:5(5Z,8Z,11Z,14Z,17Z))

Names: Acyl-CoA: diacylglycerol acyltransferase (20:5(5Z,8Z,11Z,14Z,17Z)/20:5(5Z,8Z,11Z,14Z,17Z)/22:6(4Z,7Z,10Z,13Z,16Z,19Z))

Source identifiers: BiGG ACOADAGAT_EPA_EPA_DHA_c
MetaNetX MNXR154259
